Candidate Caenorhabditis elegans genes, from OCR of the figure and alias matching: let-23, let-60, lin-45, mek-2, mpk-1, nsy-1, sek-1, pmk-1, mek-1, mkk-4, jkk-1, jnk-1, sta-1, sta-2, dbl-1, sma-6, daf-4, sma-3, sma-2, daf-7, sma-4, daf-3, daf-1, daf-14, daf-8
Candidate Drosophila melanogaster genes, from OCR of the figure and alias matching: ras, Raf, Egfr, Dsor1, r-l, tkv, wgn, Ask1, upd1, upd2, upd3, dome, Tak1, Mkk4, hep, dpp, Mad, daw, Actbeta, myo, Med, babo
Candidate Homo sapiens genes, from OCR of the figure and alias matching: EGFR, IL6R, MAP7, BMPR1A, BMPR1B, SMAD5, SMAD1, ACTB, ACVR1C, ACVR1B, SMOX
Candidate Mus musculus genes, from OCR of the figure and alias matching: ras, Egfr, Nras, Braf, Map2k1, Mapk3, Map2k6, Mapk13, Mapk12, Jak3, Jak1, Jak2, Tyk2, Map7, Mapk9, Mapk10, Stat2, Stat1, Stat5b, Stat4, Stat3, Stat6, Bmpr1a, Bmpr1b, Smad5, Smad1, Actb, Tgfb2, Tgfb3, Smad4, Acvr1c, Acvr1b, Smox, Smad3, Smad2

Caption: MAPK, JAK/STAT and TGF-β pathways regulate ageing and immunity. Multiple signalling cascades in addition to the IIS and TOR pathways contribute to ageing, longevity and immunity. Three MAPK pathways are conserved in worms, flies and mammals. The ERK-MAPK pathway is activated by growth and other factors through binding to receptors, including EGFR, and can further be triggered by the IIS pathway. Activity leads to transcription factors mainly promoting growth, cell division and differentiation of cells. In contrast, p38 and JNK MAPK pathways are classically considered to respond to stress including infections, while the JNK cascade is also mediated by Nf-κB signalling (Fig. ). The multiple transcription factors downstream of p38 and JNK stimulate inflammation, immunity, longevity and other functions. JAK/STAT signalling is triggered by upd cytokines in D. melanogaster, and interferons, multiple cytokines and other factors in mammals. Upon receptor binding, the JAK/STAT signalling cascade leads to activation of STAT transcription factors, which are best known for fostering inflammation and immunity, particularly against viral infections. Notably, JAK/STAT in C. elegans only includes the two STAT transcription factors, sta-1 and sta-2, but does not share the same upstream factors as fruit flies and mammals. Finally, the branches of TGF-β pathways are activated by BMPs, activins and other factors. The signalling cascade regulates multiple transcription factors, leading to immunosuppression, anti-inflammatory responses and several other physiological effects. Notably, the pathways show various amounts of cross-regulation among each other but also with the IIS/TOR network and the Nf-κB cascade, and for simplicity, only well-known cross-talk is indicated. Gene names are given in the white boxes in the order of C. elegans, D. melanogaster and H. sapiens (overall, equal to M. musculus). Genes and factors concomitantly involved in lifespan, ageing, and immunity are marked in green and bold
Paper: Functional conservation in genes and pathways linking ageing and immunity. Daniel K. Fabian, et al. Immun Ageing. 2021;18:23. PMC8120713, F4
Pathway figure: Functional conservation in genes and pathways linking ageing and immunity
